Valine, leucine and isoleucine biosynthesis in Lactococcus cremoris subsp. cremoris NZ9000
Subsystem of Koduru2022 - Lactococcus lactis subsp. cremoris NZ9000 (BioModels MODEL2210190009), a genome-scale metabolic model of Lactococcus cremoris subsp. cremoris NZ9000. It holds 12 reactions and 6 genes.

1. isoleucine transaminase (ILETA), EC 2.6.1.42
   2_Oxoglutarate + L_Isoleucine <-> S 3 Methyl 2 oxopentanoate + L_Glutamate  (cytoplasm)
   Genes: COBRAProtein331 [LLNZ_RS05985]

2. 2 hydroxy 3 methylpentanoate dehydrogenase (2H3MPDH), EC 1.1.1.1
   S 3 Methyl 2 oxopentanoate + H + Nicotinamide adenine dinucleotide reduced <-> 2 hydroxy 3 methyl pentanoate + NAD+  (cytoplasm)
   Genes: COBRAProtein1 [LLNZ_RS06480]

3. leucine transaminase (LEUTA), EC 2.6.1.6
   2_Oxoglutarate + L_Leucine <-> 4 Methyl 2 oxopentanoate + L_Glutamate  (cytoplasm)
   Genes: COBRAProtein331 [LLNZ_RS05985]

4. L 2 hydroxyisocaproate dehydrogenase (2HXICDH), EC 1.1.1.1
   4 Methyl 2 oxopentanoate + H + Nicotinamide adenine dinucleotide reduced <-> L 2 hydroxyisocaproate + NAD+  (cytoplasm)
   Genes: COBRAProtein1 [LLNZ_RS06480]

5. 3-isopropylmalate dehydrogenase (OMCDC), EC 1.1.1.85
   3-Carboxy-4-methyl-2-oxopentanoate + H <-> 4 Methyl 2 oxopentanoate + CO2  (cytoplasm)
   Genes: COBRAProtein337 [LLNZ_RS06520]

6. valine transaminase (VALTA), EC 2.6.1.42
   2_Oxoglutarate + L_Valine <-> 3 Methyl 2 oxobutanoate + L_Glutamate  (cytoplasm)
   Genes: COBRAProtein331 [LLNZ_RS05985]

7. 2 hydroxy 3 methylbutanoate dehydrogenase (2H3MBDH), EC 1.1.1.1
   3 Methyl 2 oxobutanoate + H + Nicotinamide adenine dinucleotide reduced <-> 2 hydroxy 3 methyl butanoate + NAD+  (cytoplasm)
   Genes: COBRAProtein1 [LLNZ_RS06480]

8. (2R,3S)-3-methylmalate:NAD+ oxidoreductase (MMNOR), EC 1.1.1.85
   D-erythro-3-Methylmalate + NAD+ <-> 2_Oxobutanoate + CO2 + H + Nicotinamide adenine dinucleotide reduced  (cytoplasm)
   Genes: COBRAProtein337 [LLNZ_RS06520]

9. 3-isopropylmalate dehydrogenase (IPMD), EC 1.1.1.85
   3 Carboxy 2 hydroxy 4 methylpentanoate + NAD+ <-> 3-Carboxy-4-methyl-2-oxopentanoate + H + Nicotinamide adenine dinucleotide reduced  (cytoplasm)
   Genes: COBRAProtein337 [LLNZ_RS06520]

10. 2 isopropylmalate hydratase (IPPMIb), EC 4.2.1.33
   2_Isopropylmaleate + H2O <-> 3 Carboxy 3 hydroxy 4 methylpentanoate  (cytoplasm)
   Genes: COBRAProtein335 [LLNZ_RS06505] and COBRAProtein336 [LLNZ_RS06515]

11. ketol acid reductoisomerase 2 Acetolactate (KARA2), EC 1.1.1.86
   S 2 Aceto 2 hydroxybutanoate + H + Nicotinamide adenine dinucleotide phosphate reduced <-> R 2 3 Dihydroxy 3 methylpentanoate + NADP+  (cytoplasm)
   Genes: COBRAProtein1 [LLNZ_RS06480]

12. Dihydroxy acid dehydratase 2 3 dihydroxy 3 methylpentanoate (DHAD2), EC 4.2.1.9
   R 2 3 Dihydroxy 3 methylpentanoate -> S 3 Methyl 2 oxopentanoate + H2O  (cytoplasm)
   Genes: COBRAProtein174 [LLNZ_RS06495]

Genes: COBRAProtein1, COBRAProtein174, COBRAProtein331, COBRAProtein337, COBRAProtein335, COBRAProtein336